# Prkg2 (protein kinase, cGMP-dependent, type II)

Organism: Mus musculus
Source: PhosphoSitePlus regulatory sites

Modified sites with a known effect (1):
- S126 phosphorylation: RGAKAGVsAEPTTRT | function: enzymatic activity, induced | process: transcription, induced; signaling pathway regulation | note: induces NFAT signaling | PMID 12764134; 21131365

Protein type: EC 2.7.11.12; KINASE; Kinase, protein; Protein kinase, AGC; Protein kinase, Ser/Thr (non-receptor)
UniProt: Q61410
